Ortholog: citrate synthase lysine N-methyltransferase
KEGG ortholog K00614
Symbol: CSKMT, METTL12
EC: 2.1.1.-

Functional classification:
KEGG Orthology (KO) > Not Included in Pathway or Brite > Unclassified: metabolism > Enzymes with EC numbers

Genes in model organisms:
Homo sapiens (human): CSKMT
Danio rerio (zebrafish): cskmt

References:
Malecki J et al. Uncovering human METTL12 as a mitochondrial methyltransferase that modulates citrate synthase activity through metabolite-sensitive lysine methylation. J Biol Chem 292:17950-17962 (2017) PMID:28887308
